ndh
Escherichia coli K-12 MG1655, RegulonDB 14.5

Location: 1166085-1167389, forward strand
Promoter sequences: the transcription start is the capital letter

Genes in order:
1. ndh (b1109): NADH:quinone oxidoreductase II

Transcription units:
- ndh, from promoter ndhp (sigma70), start -93 from ndh, sequence aacttgattaacatcaattttggtatgaccaatgcaccattcatgttattctcaatagcgAagaacattttcattgctgta; activated by Fis; repressed by NsrR, [2Fe-2S] cluster, ArcA-phosphorylated, IHF, Fis, FNR, PdhR. Unrated evidence, PMID 8065261, 14766919, 21272324, 31992590, 22870390, 14711822, 18492062.
